Organism: Homo sapiens

Steps (the source gives no order):

1. SUMOylation of PIAS4 with SUMO1
PIAS4 is SUMOylated at lysine-35 with SUMO1 (Ihara et al. 2005). SUMOylation of PIAS4 at lysine-35 decreases its localization with PML. SUMOylated PIAS4 is able to increase SUMOylation and transcriptional activity of TCF4.
Reaction: PIAS4 + SUMO1:C93-UBE2I -> UBE2I + monoSUMO1-K35-PIAS4
Location: nucleoplasm
Catalysed by: SUMO1:C93-UBE2I, SUMO transferase activity (active unit: UBE2I)
Where:
  SUMO1:C93-UBE2I = complex of SUMO1-C93-UBE2I, UBE2I-G97-SUMO1
  SUMO1-C93-UBE2I: with S-(glycyl)-L-cysteine (Cys-Gly) at 93
  UBE2I-G97-SUMO1: with S-(glycyl)-L-cysteine (Cys-Gly) at 97
  monoSUMO1-K35-PIAS4: with sumoylated lysine at 35
References, PMID: 15831457
Follows, from another pathway: Transfer of SUMO1 from E1 to UBE2I (UBC9)

2. RANBP2 SUMOylates RANBP2 with SUMO2
RANBP2 SUMOylates RANBP2 at lysine-2652 and lysine-2725 with SUMO2 (Cooper et al. 2005, Hendriks et al. 2014).
Reaction: 4 SUMO2:UBE2I [nucleoplasm] + RANBP2 [nuclear envelope] -> 4 UBE2I [nucleoplasm] + polySUMO2-K2652,K2725-RANBP2 [nuclear envelope]
Catalysed by: Nuclear Pore Complex (NPC) [nuclear envelope], SUMO transferase activity (active unit: RANBP2)
Where:
  SUMO2:UBE2I = complex of UBE2I-G93-SUMO2, SUMO2-C93-UBE2I
  UBE2I-G93-SUMO2: with S-(glycyl)-L-cysteine (Cys-Gly) at 93
  SUMO2-C93-UBE2I: with S-(glycyl)-L-cysteine (Cys-Gly) at 93
  polySUMO2-K2652,K2725-RANBP2: with sumoylated lysine at 2652, sumoylated lysine at 2725
  Nuclear Pore Complex (NPC) = complex of 16 NUP210, 32 Nup107-160 complex, 32 Nup62 Complex, 32 Nup93 complex, 16 Tpr, 16 POM121, 32 Nup50, 8 Nup153, 8 AAAS(1-546), 8 Nup214, 48 RAE1, 8 NUP98, 16 Nup188, 8 RANBP2, 16 NUPL2 (NUP42), 32 NDC1, 32 Nup88, 16 SEH1L-2
  Nup107-160 complex = complex of Nup107, SEC13, NUP98-5, Nup37, Nup133, SEH1L-1, Nup85, Nup160, Nup43
  Nup62 Complex = complex of Nup62, Nup54, NUP58
  NUP58 = any of NUP58-1, NUP58-2
  Nup93 complex = complex of Nup93, NUP35, Nup205, Nup155
  POM121 = any of POM121, POM121C
  NUP98 = any of NUP98-4, NUP98-3
References, PMID: 25218447, 16194093
Follows, from another pathway: Transfer of SUMO2 from E1 to UBE2I (UBC9)

3. SUMOylation of UBE2I with SUMO1
UBE2I (UBC9) is SUMOylated at lysine-14 with SUMO1 (Knipscheer et al. 2008). SUMOylation alters the target specificity of UBE2I, decreasing its SUMOylation activity towards RanGAP1 and increasing it towards SP100.
Reaction: UBE2I + SUMO1:C93-UBE2I -> UBE2I + monoSUMO1-K14-UBE2I
Location: nucleoplasm
Catalysed by: SUMO1:C93-UBE2I, SUMO transferase activity (active unit: UBE2I)
Where:
  monoSUMO1-K14-UBE2I: with sumoylated lysine at 14
References, PMID: 18691969
Follows, from another pathway: Transfer of SUMO1 from E1 to UBE2I (UBC9)

4. SUMOylation of TOPORS with SUMO1
TOPORS is SUMOylated at lysine-560 with SUMO1 (Weger et al. 2003).
Reaction: TOPORS + SUMO1:C93-UBE2I -> UBE2I + monoSUMO1-K560-TOPORS
Location: nucleoplasm
Catalysed by: SUMO1:C93-UBE2I, SUMO transferase activity (active unit: UBE2I)
Where:
  monoSUMO1-K560-TOPORS: with sumoylated lysine at 560
References, PMID: 14516784
Follows, from another pathway: Transfer of SUMO1 from E1 to UBE2I (UBC9)

5. RANBP2 SUMOylates RANBP2 with SUMO1
RANBP2 SUMOylates RANBP2 at lysine-2592, lysine-2650, and lysine-2723 with SUMO1 (Pichler et al. 2002, Pichler et al. 2004, Cooper et al. 2005). RANBP2 does not resemble HECT or RING type SUMO E3 ligases and instead uses hydrophobic interactions with UBE2I (UBC9) to catalyze SUMOylation.
Reaction: 3 SUMO1:C93-UBE2I [nucleoplasm] + RANBP2 [nuclear envelope] -> 3 UBE2I [nucleoplasm] + monoSUMO1-K2592,K2650,K2723-RANBP2 [nuclear envelope]
Catalysed by: Nuclear Pore Complex (NPC) [nuclear envelope], SUMO transferase activity (active unit: RANBP2)
Where:
  monoSUMO1-K2592,K2650,K2723-RANBP2: with sumoylated lysine at 2592, sumoylated lysine at 2650, sumoylated lysine at 2723
References, PMID: 11792325, 16194093, 15378033
Follows, from another pathway: Transfer of SUMO1 from E1 to UBE2I (UBC9)

Genes (35): AAAS, NDC1, NUP107, NUP133, NUP153, NUP155, NUP160, NUP188, NUP205, NUP210, NUP214, NUP35, NUP37, NUP42, NUP43, NUP50, NUP54, NUP58, NUP62, NUP85, NUP88, NUP93, NUP98, PIAS4, POM121, POM121C, RAE1, RANBP2, SEC13, SEH1L, SUMO1, SUMO2, TOPORS, TPR, UBE2I

Pathway: SUMOylation of SUMOylation proteins
Reactome R-HSA-4085377

Part of: SUMO E3 ligases SUMOylate target proteins

SUMOylation processes themselves can be controlled by SUMOylation (reviewed in Wilkinson and Henley 2010). The SUMO E3 ligases PIAS4, RANBP2, and TOPORS are SUMOylated, as is the single SUMO E2 enzyme, UBE2I (UBC9). SUMOylation affects the subcellular location of PIAS4 and TOPORS and affects the activity of PIAS4 and UBE2I.
References, PMID: 20462400